MNXR161442: Phospholipid: diacylglycerol acyltransferase (16:1(9Z)/14:0/18:2(9Z,12Z))

Reaction: 1,2-Diacyl-sn-glycerol(16:1(9Z)/14:0) + Phosphatidylcholine(20:5(5Z,8Z,11Z,14Z,17Z)/18:2(9Z,12Z)) = 1-20:5(5Z,8Z,11Z,14Z,17Z)-2-lysophosphatidylcholine + Triacylglycerol (16:1(9Z)/14:0/18:2(9Z,12Z))
Not balanced or not checked.
Compounds:
- 1,2-Diacyl-sn-glycerol(16:1(9Z)/14:0) (MNXM1091519; biggM:12dgr1619Z140)
- Phosphatidylcholine(20:5(5Z,8Z,11Z,14Z,17Z)/18:2(9Z,12Z)) (MNXM1093799; biggM:pc205n3182n6)
- 1-20:5(5Z,8Z,11Z,14Z,17Z)-2-lysophosphatidylcholine (MNXM1091654; biggM:1agpc205)
- Triacylglycerol (16:1(9Z)/14:0/18:2(9Z,12Z)) (MNXM1094188; biggM:tag1619Z140182n6)

The same reaction in each source database:
- BiGG PLDAGAT_HDE_MYRS_LNA_PC_7_c (Phospholipid: diacylglycerol acyltransferase (16:1(9Z)/14:0/18:2(9Z,12Z))): 1-20:5(5Z,8Z,11Z,14Z,17Z)-2-lysophosphatidylcholine + Triacylglycerol (16:1(9Z)/14:0/18:2(9Z,12Z)) = 1,2-Diacyl-sn-glycerol(16:1(9Z)/14:0) + Phosphatidylcholine(20:5(5Z,8Z,11Z,14Z,17Z)/18:2(9Z,12Z))
